# Targets of SUA7 (part 2 of 2)

Organism: Saccharomyces cerevisiae S288C
Source: Saccharomyces Genome Database

- KAR2 (YJL034W), Hsp70 family ATPase KAR2: chromatin immunoprecipitation-chip, cellular response to heat
- TAD2 (YJL035C), tRNA(adenine34) deaminase: chromatin immunoprecipitation-chip, cellular response to heat
- SNX4 (YJL036W), Snx4p: chromatin immunoprecipitation-chip, cellular response to heat
- MHP1 (YJL042W), Mhp1p: chromatin immunoprecipitation-chip, cellular response to heat
- SDH9 (YJL045W), succinate dehydrogenase SDH9: chromatin immunoprecipitation-chip, cellular response to heat
- UBX6 (YJL048C), Ubx6p: chromatin immunoprecipitation-chip, cellular response to heat
- YJL052C-A, uncharacterized protein: chromatin immunoprecipitation-chip, cellular response to heat
- TDH1 (YJL052W), glyceraldehyde-3-phosphate dehydrogenase (phosphorylating) TDH1: chromatin immunoprecipitation-chip, cellular response to heat
- ZAP1 (YJL056C), Zap1p: chromatin immunoprecipitation-chip, cellular response to heat
- MRPL8 (YJL063C), mitochondrial 54S ribosomal protein bL17m MRPL8: chromatin immunoprecipitation-chip, cellular response to heat
- MPM1 (YJL066C), Mpm1p: chromatin immunoprecipitation-chip, cellular response to heat
- IML2 (YJL082W), Iml2p: chromatin immunoprecipitation-chip, cellular response to heat
- LSB6 (YJL100W), 1-phosphatidylinositol 4-kinase LSB6: chromatin immunoprecipitation-chip, cellular response to heat
- MEF2 (YJL102W), mitochondrial elongation factor MEF2: chromatin immunoprecipitation-chip, cellular response to heat
- GSM1 (YJL103C), Zn(II)2Cys6 transcription factor GSM1: chromatin immunoprecipitation-chip, cellular response to heat
- DPI8 (YJL133C-A), Dpi8p: chromatin immunoprecipitation-chip, cellular response to heat
- YAK1 (YJL141C), serine/threonine protein kinase YAK1: chromatin immunoprecipitation-chip, cellular response to heat
- ROQ1 (YJL144W), Roq1p: chromatin immunoprecipitation-chip, cellular response to heat
- FMP33 (YJL161W), Fmp33p: chromatin immunoprecipitation-chip, cellular response to heat
- YJL163C, uncharacterized protein: chromatin immunoprecipitation-chip, cellular response to heat
- TPK1 (YJL164C), cAMP-dependent protein kinase catalytic subunit TPK1: chromatin immunoprecipitation-chip, cellular response to heat
- QCR8 (YJL166W), ubiquinol--cytochrome-c reductase subunit 8: chromatin immunoprecipitation-chip, cellular response to heat
- TOH1 (YJL171C), Toh1p: chromatin immunoprecipitation-chip, cellular response to heat
- ATG36 (YJL185C), Atg36p: chromatin immunoprecipitation-chip, cellular response to heat
- CBP1 (YJL209W), Cbp1p: chromatin immunoprecipitation-chip, cellular response to heat
- YJL213W, uncharacterized protein: chromatin immunoprecipitation-chip, cellular response to heat
- REE1 (YJL217W), Ree1p: chromatin immunoprecipitation-chip, cellular response to heat
- LSO1 (YJR005C-A), Lso1p: chromatin immunoprecipitation-chip, cellular response to heat
- POL31 (YJR006W), DNA-directed DNA polymerase delta subunit POL31: chromatin immunoprecipitation-chip, cellular response to heat
- MHO1 (YJR008W), Mho1p: chromatin immunoprecipitation-chip, cellular response to heat
- ESS1 (YJR017C), peptidylprolyl isomerase ESS1: chromatin immunoprecipitation-chip, cellular response to heat
- LSM8 (YJR022W), U4/U6-U5 snRNP complex subunit LSM8: chromatin immunoprecipitation-chip, cellular response to heat
- RBH2 (YJR030C), Rbh2p: chromatin immunoprecipitation-chip, cellular response to heat
- HUL4 (YJR036C), putative E3 ubiquitin-protein ligase HUL4: chromatin immunoprecipitation-chip, cellular response to heat
- MLO127 (YJR039W), Mlo127p: chromatin immunoprecipitation-chip, cellular response to heat
- SSC1 (YJR045C), Hsp70 family ATPase SSC1: chromatin immunoprecipitation-chip, cellular response to heat
- TAH11 (YJR046W), Tah11p: chromatin immunoprecipitation-chip, cellular response to heat
- YJR056C, uncharacterized protein: chromatin immunoprecipitation-chip, cellular response to heat
- PTK2 (YJR059W), protein kinase PTK2: chromatin immunoprecipitation-chip, cellular response to heat
- ARP3 (YJR065C), actin-related protein 3: chromatin immunoprecipitation-chip, cellular response to heat
- TOR1 (YJR066W), phosphatidylinositol kinase-related protein kinase TOR1: chromatin immunoprecipitation-chip, cellular response to heat
- OPI3 (YJR073C), bifunctional phosphatidyl-N-methylethanolamine N-methyltransferase/phosphatidyl-N-dimethylethanolamine N-methyltransferase: chromatin immunoprecipitation-chip, cellular response to heat
- MOG1 (YJR074W), Ran GTPase-binding protein MOG1: chromatin immunoprecipitation-chip, cellular response to heat
- CDC11 (YJR076C), septin CDC11: chromatin immunoprecipitation-chip, cellular response to heat
- YJR079W, uncharacterized protein: chromatin immunoprecipitation-chip, cellular response to heat
- JSN1 (YJR091C), Jsn1p: chromatin immunoprecipitation-chip, cellular response to heat
- YJR096W, aldo-keto reductase superfamily protein: chromatin immunoprecipitation-chip, cellular response to heat
- STE24 (YJR117W), zinc metalloprotease: chromatin immunoprecipitation-chip, cellular response to heat
- VPS70 (YJR126C), putative zinc metalloprotease: chromatin immunoprecipitation-chip, cellular response to heat
- BAT2 (YJR148W), branched-chain-amino-acid transaminase BAT2: chromatin immunoprecipitation-chip, cellular response to heat
- CAP1 (YKL007W), Cap1p: chromatin immunoprecipitation-chip, cellular response to heat
- GPX1 (YKL026C), glutathione peroxidase GPX1: chromatin immunoprecipitation-chip, cellular response to heat
- TUL1 (YKL034W), ubiquitin-protein ligase TUL1: chromatin immunoprecipitation-chip, cellular response to heat
- UGP1 (YKL035W), UTP glucose-1-phosphate uridylyltransferase: chromatin immunoprecipitation-chip, cellular response to heat
- AIM26 (YKL037W), Aim26p: chromatin immunoprecipitation-chip, cellular response to heat
- ASK1 (YKL052C), Ask1p: chromatin immunoprecipitation-chip, cellular response to heat
- BLI1 (YKL061W), Bli1p: chromatin immunoprecipitation-chip, cellular response to heat
- MNR2 (YKL064W), putative Mg(2+) transporter MNR2: chromatin immunoprecipitation-chip, cellular response to heat
- YET1 (YKL065C), Yet1p: chromatin immunoprecipitation-chip, cellular response to heat
- YKL091C, phosphatidylinositol/phosphatidylcholine-binding protein: chromatin immunoprecipitation-chip, cellular response to heat
- YJU3 (YKL094W), acylglycerol lipase: chromatin immunoprecipitation-chip, cellular response to heat
- YPF1 (YKL100C), aspartic endopeptidase: chromatin immunoprecipitation-chip, cellular response to heat
- APE1 (YKL103C), metalloaminopeptidase APE1: chromatin immunoprecipitation-chip, cellular response to heat
- SBA1 (YKL117W), Hsp90 cochaperone SBA1: chromatin immunoprecipitation-chip, cellular response to heat
- MRP8 (YKL142W), Mrp8p: chromatin immunoprecipitation-chip, cellular response to heat
- AVT3 (YKL146W), Avt3p: chromatin immunoprecipitation-chip, cellular response to heat
- SDH1 (YKL148C), succinate dehydrogenase flavoprotein subunit SDH1: chromatin immunoprecipitation-chip, cellular response to heat
- MCR1 (YKL150W), cytochrome-b5 reductase: chromatin immunoprecipitation-chip, cellular response to heat
- NNR2 (YKL151C), NADHX dehydratase: chromatin immunoprecipitation-chip, cellular response to heat
- YKL162C, type II protein arginine methyltransferase: chromatin immunoprecipitation-chip, cellular response to heat
- PIR3 (YKL163W), beta-1,3-glucan linked protein: chromatin immunoprecipitation-chip, cellular response to heat
- PIR1 (YKL164C), beta-1,3-glucan linked protein: chromatin immunoprecipitation-chip, cellular response to heat
- MRP49 (YKL167C), mitochondrial 54S ribosomal protein mL61 MRP49: chromatin immunoprecipitation-chip, cellular response to heat
- KKQ8 (YKL168C), putative serine/threonine protein kinase KKQ8: chromatin immunoprecipitation-chip, cellular response to heat
- NNK1 (YKL171W), protein kinase NNK1: chromatin immunoprecipitation-chip, cellular response to heat
- ACP1 (YKL192C), acyl carrier protein: chromatin immunoprecipitation-chip, cellular response to heat
- FPT1 (YKR011C), chromatin-associated RNAPIII regulator FPT1: chromatin immunoprecipitation-chip, cellular response to heat
- GAP1 (YKR039W), amino acid permease GAP1: chromatin immunoprecipitation-chip, cellular response to heat
- PLN1 (YKR046C), Pln1p: chromatin immunoprecipitation-chip, cellular response to heat
- FMP46 (YKR049C), putative redox protein: chromatin immunoprecipitation-chip, cellular response to heat
- TRK2 (YKR050W), Trk2p: chromatin immunoprecipitation-chip, cellular response to heat
- CCP1 (YKR066C), cytochrome-c peroxidase: chromatin immunoprecipitation-chip, cellular response to heat
- GPT2 (YKR067W), bifunctional glycerol-3-phosphate/glycerone-phosphate O-acyltransferase GPT2: chromatin immunoprecipitation-chip, cellular response to heat
- ECM4 (YKR076W), S-glutathionyl-(chloro)hydroquinone reductase: chromatin immunoprecipitation-chip, cellular response to heat
- TGL4 (YKR089C), triacylglycerol lipase: chromatin immunoprecipitation-chip, cellular response to heat
- SRL3 (YKR091W), DNA-binding protein SRL3: chromatin immunoprecipitation-chip, cellular response to heat
- POM33 (YLL023C), nucleoporin POM33: chromatin immunoprecipitation-chip, cellular response to heat
- HSP104 (YLL026W), chaperone ATPase HSP104: chromatin immunoprecipitation-chip, cellular response to heat
- UBI4 (YLL039C), ubiquitin: chromatin immunoprecipitation-chip, cellular response to heat
- SDH2 (YLL041C), succinate dehydrogenase iron-sulfur protein subunit SDH2: chromatin immunoprecipitation-chip, cellular response to heat
- MLH2 (YLR035C), mismatch repair protein MLH2: chromatin immunoprecipitation-chip, cellular response to heat
- PER33 (YLR064W), Per33p: chromatin immunoprecipitation-chip, cellular response to heat
- GAL2 (YLR081W), galactose permease GAL2: chromatin immunoprecipitation-chip, cellular response to heat
- XDJ1 (YLR090W), Xdj1p: chromatin immunoprecipitation-chip, cellular response to heat
- GEP5 (YLR091W), Gep5p: chromatin immunoprecipitation-chip, cellular response to heat
- USB1 (YLR132C), phosphoric diester hydrolase: chromatin immunoprecipitation-chip, cellular response to heat
- CKI1 (YLR133W), bifunctional choline kinase/ethanolamine kinase CKI1: chromatin immunoprecipitation-chip, cellular response to heat
- GID11 (YLR149C), Gid11p: chromatin immunoprecipitation-chip, cellular response to heat
- YLR152C, uncharacterized protein: chromatin immunoprecipitation-chip, cellular response to heat
- YLR154C-H, uncharacterized protein: chromatin immunoprecipitation-chip, cellular response to heat
- YLR156C-A, uncharacterized protein: chromatin immunoprecipitation-chip, cellular response to heat
- YLR157C-C, uncharacterized protein: chromatin immunoprecipitation-chip, cellular response to heat
- YLR159C-A, uncharacterized protein: chromatin immunoprecipitation-chip, cellular response to heat
- UPS2 (YLR168C), Ups2p: chromatin immunoprecipitation-chip, cellular response to heat
- APS1 (YLR170C), Aps1p: chromatin immunoprecipitation-chip, cellular response to heat
- IDP2 (YLR174W), isocitrate dehydrogenase (NADP(+)) IDP2: chromatin immunoprecipitation-chip, cellular response to heat
- YLR177W, uncharacterized protein: chromatin immunoprecipitation-chip, cellular response to heat
- TFS1 (YLR178C), Tfs1p: chromatin immunoprecipitation-chip, cellular response to heat
- ENT2 (YLR206W), epsin: chromatin immunoprecipitation-chip, cellular response to heat
- CPR6 (YLR216C), peptidylprolyl isomerase CPR6: chromatin immunoprecipitation-chip, cellular response to heat
- IRC20 (YLR247C), E3 ubiquitin-protein ligase IRC20: chromatin immunoprecipitation-chip, cellular response to heat
- SYM1 (YLR251W), ethanol metabolism protein: chromatin immunoprecipitation-chip, cellular response to heat
- YLR257W, uncharacterized protein: chromatin immunoprecipitation-chip, cellular response to heat
- GSY2 (YLR258W), glycogen (starch) synthase GSY2: chromatin immunoprecipitation-chip, cellular response to heat
- HSP60 (YLR259C), chaperone ATPase HSP60: chromatin immunoprecipitation-chip, cellular response to heat
- LCB5 (YLR260W), sphinganine kinase LCB5: chromatin immunoprecipitation-chip, cellular response to heat
- PDR8 (YLR266C), Pdr8p: chromatin immunoprecipitation-chip, cellular response to heat
- CMG1 (YLR271W), Cmg1p: chromatin immunoprecipitation-chip, cellular response to heat
- PUT7 (YLR283W), Put7p: chromatin immunoprecipitation-chip, cellular response to heat
- ECM38 (YLR299W), gamma-glutamyltransferase: chromatin immunoprecipitation-chip, cellular response to heat
- ACO1 (YLR304C), aconitate hydratase ACO1: chromatin immunoprecipitation-chip, cellular response to heat
- ATG39 (YLR312C), Atg39p: chromatin immunoprecipitation-chip, cellular response to heat
- MRPL15 (YLR312W-A), mitochondrial 54S ribosomal protein mL57 MRPL15: chromatin immunoprecipitation-chip, cellular response to heat
- CDC3 (YLR314C), septin CDC3: chromatin immunoprecipitation-chip, cellular response to heat
- NKP2 (YLR315W), Nkp2p: chromatin immunoprecipitation-chip, cellular response to heat
- CWC24 (YLR323C), U2-type spliceosomal complex subunit CWC24: chromatin immunoprecipitation-chip, cellular response to heat
- PEX30 (YLR324W), peroxisome biogenesis protein: chromatin immunoprecipitation-chip, cellular response to heat
- TMA10 (YLR327C), Tma10p: chromatin immunoprecipitation-chip, cellular response to heat
- YLR345W, bifunctional fructose-2,6-bisphosphate 2-phosphatase/6-phosphofructo-2-kinase: chromatin immunoprecipitation-chip, cellular response to heat
- CIS1 (YLR346C), Cis1p: chromatin immunoprecipitation-chip, cellular response to heat
- NIT3 (YLR351C), putative hydrolase: chromatin immunoprecipitation-chip, cellular response to heat
- LUG1 (YLR352W), Lug1p: chromatin immunoprecipitation-chip, cellular response to heat
- ATG33 (YLR356W), Atg33p: chromatin immunoprecipitation-chip, cellular response to heat
- SSQ1 (YLR369W), Hsp70 family ATPase SSQ1: chromatin immunoprecipitation-chip, cellular response to heat
- ARC18 (YLR370C), Arc18p: chromatin immunoprecipitation-chip, cellular response to heat
- SEC61 (YLR378C), translocon subunit SEC61: chromatin immunoprecipitation-chip, cellular response to heat
- ECM19 (YLR390W), Ecm19p: chromatin immunoprecipitation-chip, cellular response to heat
- CCW14 (YLR390W-A), Ccw14p: chromatin immunoprecipitation-chip, cellular response to heat
- BLS1 (YLR408C), Bls1p: chromatin immunoprecipitation-chip, cellular response to heat
- CAR2 (YLR438W), ornithine-oxo-acid transaminase: chromatin immunoprecipitation-chip, cellular response to heat
- GLO1 (YML004C), lactoylglutathione lyase GLO1: chromatin immunoprecipitation-chip, cellular response to heat
- UBX2 (YML013W), Ubx2p: chromatin immunoprecipitation-chip, cellular response to heat
- RCF1 (YML030W), respiratory supercomplex assembly factor RCF1: chromatin immunoprecipitation-chip, cellular response to heat
- NDC1 (YML031W), Ndc1p: chromatin immunoprecipitation-chip, cellular response to heat
- CYB2 (YML054C), L-lactate dehydrogenase (cytochrome): chromatin immunoprecipitation-chip, cellular response to heat
- YML054C-A, uncharacterized protein: chromatin immunoprecipitation-chip, cellular response to heat
- DAK1 (YML070W), dihydroxyacetone kinase: chromatin immunoprecipitation-chip, cellular response to heat
- TSL1 (YML100W), trehalose 6-phosphate synthase/phosphatase complex subunit: chromatin immunoprecipitation-chip, cellular response to heat
- YML100W-A, uncharacterized protein: chromatin immunoprecipitation-chip, cellular response to heat
- CUE4 (YML101C), Cue4p: chromatin immunoprecipitation-chip, cellular response to heat
- NDI1 (YML120C), NADH-ubiquinone reductase (H(+)-translocating) NDI1: chromatin immunoprecipitation-chip, cellular response to heat
- RSC9 (YML127W), Rsc9p: chromatin immunoprecipitation-chip, cellular response to heat
- MSC1 (YML128C), double-strand break repair enhancer MSC1: chromatin immunoprecipitation-chip, cellular response to heat
- COX14 (YML129C), Cox14p: chromatin immunoprecipitation-chip, cellular response to heat
- ERO1 (YML130C), ER oxidoreductin: chromatin immunoprecipitation-chip, cellular response to heat
- PLB1 (YMR008C), lysophospholipase: chromatin immunoprecipitation-chip, cellular response to heat
- MAC1 (YMR021C), Mac1p: chromatin immunoprecipitation-chip, cellular response to heat
- UBC7 (YMR022W), E2 ubiquitin-conjugating protein UBC7: chromatin immunoprecipitation-chip, cellular response to heat
- RSF1 (YMR030W), Rsf1p: chromatin immunoprecipitation-chip, cellular response to heat
- EIS1 (YMR031C), Eis1p: chromatin immunoprecipitation-chip, cellular response to heat
- HOF1 (YMR032W), formin-binding protein HOF1: chromatin immunoprecipitation-chip, cellular response to heat
- YET2 (YMR040W), Yet2p: chromatin immunoprecipitation-chip, cellular response to heat
- STB2 (YMR053C), Stb2p: chromatin immunoprecipitation-chip, cellular response to heat
- AAC1 (YMR056C), ADP/ATP carrier protein AAC1: chromatin immunoprecipitation-chip, cellular response to heat
- SDD2 (YMR074C), Sdd2p: chromatin immunoprecipitation-chip, cellular response to heat
- YMR084W, putative glutamine--fructose-6-phosphate transaminase: chromatin immunoprecipitation-chip, cellular response to heat
- PDL32 (YMR087W), putative ADP-ribose 1''-phosphate phosphatase: chromatin immunoprecipitation-chip, cellular response to heat
- YMR090W, uncharacterized protein: chromatin immunoprecipitation-chip, cellular response to heat
- YPK2 (YMR104C), putative protein kinase YPK2: chromatin immunoprecipitation-chip, cellular response to heat
- PGM2 (YMR105C), phosphoglucomutase PGM2: chromatin immunoprecipitation-chip, cellular response to heat
- YMR105W-A, uncharacterized protein: chromatin immunoprecipitation-chip, cellular response to heat
- GID8 (YMR135C), glucose-induced degradation complex subunit GID8: chromatin immunoprecipitation-chip, cellular response to heat
- RIM11 (YMR139W), serine/threonine protein kinase RIM11: chromatin immunoprecipitation-chip, cellular response to heat
- ATG16 (YMR159C), Atg16p: chromatin immunoprecipitation-chip, cellular response to heat
- CVM1 (YMR160W), Cvm1p: chromatin immunoprecipitation-chip, cellular response to heat
- HLJ1 (YMR161W), type I HSP40 co-chaperone HLJ1: chromatin immunoprecipitation-chip, cellular response to heat
- ALD3 (YMR169C), aldehyde dehydrogenase (NAD(+)) ALD3: chromatin immunoprecipitation-chip, cellular response to heat
- ALD2 (YMR170C), aldehyde dehydrogenase (NAD(+)) ALD2: chromatin immunoprecipitation-chip, cellular response to heat
- DDR48 (YMR173W), DNA damage-responsive protein 48: chromatin immunoprecipitation-chip, cellular response to heat
- PAI3 (YMR174C), Pai3p: chromatin immunoprecipitation-chip, cellular response to heat
- SIP18 (YMR175W), Sip18p: chromatin immunoprecipitation-chip, cellular response to heat
- YMR181C, uncharacterized protein: chromatin immunoprecipitation-chip, cellular response to heat
- ADD37 (YMR184W), Add37p: chromatin immunoprecipitation-chip, cellular response to heat
- HSC82 (YMR186W), Hsp90 family chaperone HSC82: chromatin immunoprecipitation-chip, cellular response to heat
- GCV2 (YMR189W), glycine decarboxylase subunit P: chromatin immunoprecipitation-chip, cellular response to heat
- YMR196W, uncharacterized protein: chromatin immunoprecipitation-chip, cellular response to heat
- YMR206W, uncharacterized protein: chromatin immunoprecipitation-chip, cellular response to heat
- BCH1 (YMR237W), exomer complex subunit: chromatin immunoprecipitation-chip, cellular response to heat
- GAD1 (YMR250W), glutamate decarboxylase GAD1: chromatin immunoprecipitation-chip, cellular response to heat
- HOR7 (YMR251W-A), Hor7p: chromatin immunoprecipitation-chip, cellular response to heat
- ROY1 (YMR258C), Roy1p: chromatin immunoprecipitation-chip, cellular response to heat
- TPS3 (YMR261C), trehalose 6-phosphate synthase/phosphatase complex subunit: chromatin immunoprecipitation-chip, cellular response to heat
- YMR262W, putative endodeoxyribonuclease: chromatin immunoprecipitation-chip, cellular response to heat
- BUL1 (YMR275C), ubiquitin-ubiquitin ligase BUL1: chromatin immunoprecipitation-chip, cellular response to heat
- DSK2 (YMR276W), ubiquitin domain-containing protein DSK2: chromatin immunoprecipitation-chip, cellular response to heat
- PRC1 (YMR297W), carboxypeptidase C PRC1: chromatin immunoprecipitation-chip, cellular response to heat
- ADH2 (YMR303C), alcohol dehydrogenase ADH2: chromatin immunoprecipitation-chip, cellular response to heat
- UBP15 (YMR304W), ubiquitin-specific protease UBP15: chromatin immunoprecipitation-chip, cellular response to heat
- GLC8 (YMR311C), PP1-complex regulatory subunit GLC8: chromatin immunoprecipitation-chip, cellular response to heat
- YMR315W, uncharacterized protein: chromatin immunoprecipitation-chip, cellular response to heat
- ADH6 (YMR318C), NADP-dependent alcohol dehydrogenase: chromatin immunoprecipitation-chip, cellular response to heat
- LST8 (YNL006W), TOR complex subunit LST8: chromatin immunoprecipitation-chip, cellular response to heat
- SIS1 (YNL007C), type II HSP40 co-chaperone SIS1: chromatin immunoprecipitation-chip, cellular response to heat
- ASI3 (YNL008C), putative ubiquitin-protein ligase ASI3: chromatin immunoprecipitation-chip, cellular response to heat
- YNL011C, uncharacterized protein: chromatin immunoprecipitation-chip, cellular response to heat
- PBI2 (YNL015W), Pbi2p: chromatin immunoprecipitation-chip, cellular response to heat
- NCE103 (YNL036W), carbonate dehydratase NCE103: chromatin immunoprecipitation-chip, cellular response to heat
- IDH1 (YNL037C), isocitrate dehydrogenase (NAD(+)) IDH1: chromatin immunoprecipitation-chip, cellular response to heat
- LAP2 (YNL045W), bifunctional aminopeptidase/epoxide hydrolase: chromatin immunoprecipitation-chip, cellular response to heat
- POR1 (YNL055C), porin POR1: chromatin immunoprecipitation-chip, cellular response to heat
- MTQ1 (YNL063W), S-adenosylmethionine-dependent methyltransferase: chromatin immunoprecipitation-chip, cellular response to heat
- LAT1 (YNL071W), dihydrolipoyllysine-residue acetyltransferase: chromatin immunoprecipitation-chip, cellular response to heat
- APJ1 (YNL077W), Apj1p: chromatin immunoprecipitation-chip, cellular response to heat
- TCB2 (YNL087W), tricalbin: chromatin immunoprecipitation-chip, cellular response to heat
- YNL092W, S-adenosylmethionine-dependent methyltransferase: chromatin immunoprecipitation-chip, cellular response to heat
- PLS1 (YNL097C-B), Pls1p: chromatin immunoprecipitation-chip, cellular response to heat
- RAS2 (YNL098C), Ras family GTPase RAS2: chromatin immunoprecipitation-chip, cellular response to heat
- YNL115C, uncharacterized protein: chromatin immunoprecipitation-chip, cellular response to heat
- ESBP6 (YNL125C), Esbp6p: chromatin immunoprecipitation-chip, cellular response to heat
- CPT1 (YNL130C), diacylglycerol cholinephosphotransferase: chromatin immunoprecipitation-chip, cellular response to heat
- TOM22 (YNL131W), Tom22p: chromatin immunoprecipitation-chip, cellular response to heat
- YNL134C, uncharacterized protein: chromatin immunoprecipitation-chip, cellular response to heat
- SRV2 (YNL138W), adenylate cyclase-binding protein: chromatin immunoprecipitation-chip, cellular response to heat
- PGA2 (YNL149C), Pga2p: chromatin immunoprecipitation-chip, cellular response to heat
- CUZ1 (YNL155W), Cuz1p: chromatin immunoprecipitation-chip, cellular response to heat
- IGO1 (YNL157W), phosphatase regulator: chromatin immunoprecipitation-chip, cellular response to heat
- YGP1 (YNL160W), Ygp1p: chromatin immunoprecipitation-chip, cellular response to heat
- PSD1 (YNL169C), phosphatidylserine decarboxylase 1: chromatin immunoprecipitation-chip, cellular response to heat
- NPR1 (YNL183C), serine/threonine protein kinase NPR1: chromatin immunoprecipitation-chip, cellular response to heat
- YNL193W, uncharacterized protein: chromatin immunoprecipitation-chip, cellular response to heat
- YNL194C, uncharacterized protein: chromatin immunoprecipitation-chip, cellular response to heat
- NNR1 (YNL200C), NADHX epimerase: chromatin immunoprecipitation-chip, cellular response to heat
- YNL208W, uncharacterized protein: chromatin immunoprecipitation-chip, cellular response to heat
- POP1 (YNL221C), ribonuclease P/MRP protein subunit POP1: chromatin immunoprecipitation-chip, cellular response to heat
- YTP1 (YNL237W), Ytp1p: chromatin immunoprecipitation-chip, cellular response to heat
- ZWF1 (YNL241C), glucose-6-phosphate dehydrogenase: chromatin immunoprecipitation-chip, cellular response to heat
- GOR1 (YNL274C), glyoxylate reductase: chromatin immunoprecipitation-chip, cellular response to heat
- HCH1 (YNL281W), Hch1p: chromatin immunoprecipitation-chip, cellular response to heat
- BXI1 (YNL305C), Bxi1p: chromatin immunoprecipitation-chip, cellular response to heat
- PHA2 (YNL316C), prephenate dehydratase PHA2: chromatin immunoprecipitation-chip, cellular response to heat
- CIT1 (YNR001C), citrate (Si)-synthase CIT1: chromatin immunoprecipitation-chip, cellular response to heat
- ATO2 (YNR002C), putative ammonium permease ATO2: chromatin immunoprecipitation-chip, cellular response to heat
- CSE2 (YNR010W), Cse2p: chromatin immunoprecipitation-chip, cellular response to heat
- YNR014W, uncharacterized protein: chromatin immunoprecipitation-chip, cellular response to heat
- ARE2 (YNR019W), sterol acyltransferase: chromatin immunoprecipitation-chip, cellular response to heat
- EGO4 (YNR034W-A), Ego4p: chromatin immunoprecipitation-chip, cellular response to heat
- FPK1 (YNR047W), serine/threonine protein kinase FPK1: chromatin immunoprecipitation-chip, cellular response to heat
- BSC5 (YNR069C), Bsc5p: chromatin immunoprecipitation-chip, cellular response to heat
- CMK2 (YOL016C), calmodulin-dependent protein kinase CMK2: chromatin immunoprecipitation-chip, cellular response to heat
- MDM38 (YOL027C), ribosome-binding protein MDM38: chromatin immunoprecipitation-chip, cellular response to heat
- OPI10 (YOL032W), Opi10p: chromatin immunoprecipitation-chip, cellular response to heat
- YOL038C-A, uncharacterized protein: chromatin immunoprecipitation-chip, cellular response to heat
- RRT8 (YOL048C), Rrt8p: chromatin immunoprecipitation-chip, cellular response to heat
- DDR2 (YOL052C-A), Ddr2p: chromatin immunoprecipitation-chip, cellular response to heat
- MAM3 (YOL060C), Mam3p: chromatin immunoprecipitation-chip, cellular response to heat
- DSC2 (YOL073C), Dsc2p: chromatin immunoprecipitation-chip, cellular response to heat
- ATP19 (YOL077W-A), F1F0 ATP synthase subunit k: chromatin immunoprecipitation-chip, cellular response to heat
- IRA2 (YOL081W), Ras GTPase activating protein IRA2: chromatin immunoprecipitation-chip, cellular response to heat
- ATG19 (YOL082W), Atg19p: chromatin immunoprecipitation-chip, cellular response to heat
- PHM7 (YOL084W), Phm7p: chromatin immunoprecipitation-chip, cellular response to heat
- COQ3 (YOL096C), hexaprenyldihydroxybenzoate methyltransferase: chromatin immunoprecipitation-chip, cellular response to heat
- SKM1 (YOL113W), putative serine/threonine protein kinase SKM1: chromatin immunoprecipitation-chip, cellular response to heat
- PTH4 (YOL114C), Pth4p: chromatin immunoprecipitation-chip, cellular response to heat
- RRI2 (YOL117W), Rri2p: chromatin immunoprecipitation-chip, cellular response to heat
- MCH4 (YOL119C), Mch4p: chromatin immunoprecipitation-chip, cellular response to heat
- VPS68 (YOL129W), Vps68p: chromatin immunoprecipitation-chip, cellular response to heat
- MED7 (YOL135C), mediator complex subunit MED7: chromatin immunoprecipitation-chip, cellular response to heat
- GRE2 (YOL151W), methylglyoxal reductase (NADPH-dependent) GRE2: chromatin immunoprecipitation-chip, cellular response to heat
- HPF1 (YOL155C), mannoprotein: chromatin immunoprecipitation-chip, cellular response to heat
- YOL162W, uncharacterized protein: chromatin immunoprecipitation-chip, cellular response to heat
- DNL4 (YOR005C), DNA ligase (ATP) DNL4: chromatin immunoprecipitation-chip, cellular response to heat
- SGT2 (YOR007C), Sgt2p: chromatin immunoprecipitation-chip, cellular response to heat
- ROD1 (YOR018W), Rod1p: chromatin immunoprecipitation-chip, cellular response to heat
- HSP10 (YOR020C), Hsp10p: chromatin immunoprecipitation-chip, cellular response to heat
- MCO10 (YOR020W-A), Mco10p: chromatin immunoprecipitation-chip, cellular response to heat
- STI1 (YOR027W), Hsp90 cochaperone STI1: chromatin immunoprecipitation-chip, cellular response to heat
- CRS5 (YOR031W), pseudo: chromatin immunoprecipitation-chip, cellular response to heat
- YOR032W-A, uncharacterized protein: chromatin immunoprecipitation-chip, cellular response to heat
- GLO4 (YOR040W), hydroxyacylglutathione hydrolase GLO4: chromatin immunoprecipitation-chip, cellular response to heat
- WHI2 (YOR043W), Whi2p: chromatin immunoprecipitation-chip, cellular response to heat
- RSB1 (YOR049C), phospholipid-translocating ATPase RSB1: chromatin immunoprecipitation-chip, cellular response to heat
- TMC1 (YOR052C), Tmc1p: chromatin immunoprecipitation-chip, cellular response to heat
- VHS3 (YOR054C), phosphopantothenoylcysteine decarboxylase complex subunit VHS3: chromatin immunoprecipitation-chip, cellular response to heat
- YNG1 (YOR064C), Yng1p: chromatin immunoprecipitation-chip, cellular response to heat
- CYT1 (YOR065W), ubiquinol--cytochrome-c reductase catalytic subunit CYT1: chromatin immunoprecipitation-chip, cellular response to heat
- SGO1 (YOR073W), Sgo1p: chromatin immunoprecipitation-chip, cellular response to heat
- UFE1 (YOR075W), Ufe1p: chromatin immunoprecipitation-chip, cellular response to heat
- CRC1 (YOR100C), carnitine:acyl carnitine antiporter: chromatin immunoprecipitation-chip, cellular response to heat
- AZF1 (YOR113W), Azf1p: chromatin immunoprecipitation-chip, cellular response to heat
- GCY1 (YOR120W), glycerol 2-dehydrogenase (NADP(+)) GCY1: chromatin immunoprecipitation-chip, cellular response to heat
- BAG7 (YOR134W), GTPase-activating protein BAG7: chromatin immunoprecipitation-chip, cellular response to heat
- IDH2 (YOR136W), isocitrate dehydrogenase (NAD(+)) IDH2: chromatin immunoprecipitation-chip, cellular response to heat
- ARP8 (YOR141C), Arp8p: chromatin immunoprecipitation-chip, cellular response to heat
- LSC1 (YOR142W), succinate--CoA ligase (GDP-forming) subunit alpha: chromatin immunoprecipitation-chip, cellular response to heat
- DCS2 (YOR173W), 5'-(N(7)-methyl 5'-triphosphoguanosine)-(mRNA) diphosphatase: chromatin immunoprecipitation-chip, cellular response to heat
- GSP2 (YOR185C), Ran GTPase GSP2: chromatin immunoprecipitation-chip, cellular response to heat
- YOR186W, uncharacterized protein: chromatin immunoprecipitation-chip, cellular response to heat
- PTP2 (YOR208W), tyrosine protein phosphatase PTP2: chromatin immunoprecipitation-chip, cellular response to heat
- MGM1 (YOR211C), dynamin-related GTPase MGM1: chromatin immunoprecipitation-chip, cellular response to heat
- RCN2 (YOR220W), Rcn2p: chromatin immunoprecipitation-chip, cellular response to heat
- DSC3 (YOR223W), Dsc3p: chromatin immunoprecipitation-chip, cellular response to heat
- HER1 (YOR227W), Her1p: chromatin immunoprecipitation-chip, cellular response to heat
- MCP1 (YOR228C), Mcp1p: chromatin immunoprecipitation-chip, cellular response to heat
- WTM2 (YOR229W), transcriptional modulator: chromatin immunoprecipitation-chip, cellular response to heat
- DGA1 (YOR245C), diacylglycerol O-acyltransferase: chromatin immunoprecipitation-chip, cellular response to heat
- HRK1 (YOR267C), putative serine/threonine protein kinase HRK1: chromatin immunoprecipitation-chip, cellular response to heat
- TPO4 (YOR273C), Tpo4p: chromatin immunoprecipitation-chip, cellular response to heat
- RDL1 (YOR285W), thiosulfate sulfurtransferase RDL1: chromatin immunoprecipitation-chip, cellular response to heat
- YOR289W, uncharacterized protein: chromatin immunoprecipitation-chip, cellular response to heat
- YOR292C, uncharacterized protein: chromatin immunoprecipitation-chip, cellular response to heat
- MBF1 (YOR298C-A), multiprotein-bridging factor 1: chromatin immunoprecipitation-chip, cellular response to heat
- BUD7 (YOR299W), exomer complex subunit: chromatin immunoprecipitation-chip, cellular response to heat
- FAA1 (YOR317W), long-chain fatty acid-CoA ligase FAA1: chromatin immunoprecipitation-chip, cellular response to heat
- PYK2 (YOR347C), pyruvate kinase PYK2: chromatin immunoprecipitation-chip, cellular response to heat
- CIN1 (YOR349W), Cin1p: chromatin immunoprecipitation-chip, cellular response to heat
- TFB6 (YOR352W), TFIIH complex subunit TFB6: chromatin immunoprecipitation-chip, cellular response to heat
- HAP5 (YOR358W), Hap5p: chromatin immunoprecipitation-chip, cellular response to heat
- SCP1 (YOR367W), Scp1p: chromatin immunoprecipitation-chip, cellular response to heat
- ALD4 (YOR374W), aldehyde dehydrogenase (NADP(+)) ALD4: chromatin immunoprecipitation-chip, cellular response to heat
- PHR1 (YOR386W), deoxyribodipyrimidine photo-lyase PHR1: chromatin immunoprecipitation-chip, cellular response to heat
- ULA1 (YPL003W), Ula1p: chromatin immunoprecipitation-chip, cellular response to heat
- LSP1 (YPL004C), lipid-binding protein LSP1: chromatin immunoprecipitation-chip, cellular response to heat
- NCR1 (YPL006W), sphingolipid transporter: chromatin immunoprecipitation-chip, cellular response to heat
- CIP1 (YPL014W), Cip1p: chromatin immunoprecipitation-chip, cellular response to heat
- IRC15 (YPL017C), Irc15p: chromatin immunoprecipitation-chip, cellular response to heat
- LGE1 (YPL055C), Lge1p: chromatin immunoprecipitation-chip, cellular response to heat
- ATP4 (YPL078C), F1F0 ATP synthase subunit 4: chromatin immunoprecipitation-chip, cellular response to heat
- YDC1 (YPL087W), alkaline dihydroceramidase: chromatin immunoprecipitation-chip, cellular response to heat
- SSE1 (YPL106C), adenyl-nucleotide exchange factor SSE1: chromatin immunoprecipitation-chip, cellular response to heat
- VPS30 (YPL120W), beclin 1: chromatin immunoprecipitation-chip, cellular response to heat
- RNY1 (YPL123C), ribonuclease T2: chromatin immunoprecipitation-chip, cellular response to heat
- PEP4 (YPL154C), proteinase A: chromatin immunoprecipitation-chip, cellular response to heat
- ATG29 (YPL166W), Atg29p: chromatin immunoprecipitation-chip, cellular response to heat
- REV3 (YPL167C), DNA-directed DNA polymerase: chromatin immunoprecipitation-chip, cellular response to heat
- OYE3 (YPL171C), NADPH dehydrogenase: chromatin immunoprecipitation-chip, cellular response to heat
- UIP4 (YPL186C), Uip4p: chromatin immunoprecipitation-chip, cellular response to heat
- OXR1 (YPL196W), Oxr1p: chromatin immunoprecipitation-chip, cellular response to heat
- TPK2 (YPL203W), cAMP-dependent protein kinase catalytic subunit TPK2: chromatin immunoprecipitation-chip, cellular response to heat
- PUS1 (YPL212C), pseudouridine synthase PUS1: chromatin immunoprecipitation-chip, cellular response to heat
- PCL8 (YPL219W), Pcl8p: chromatin immunoprecipitation-chip, cellular response to heat
- FMP40 (YPL222W), Fmp40p: chromatin immunoprecipitation-chip, cellular response to heat
- MMT2 (YPL224C), Mmt2p: chromatin immunoprecipitation-chip, cellular response to heat
- ALG5 (YPL227C), dolichyl-phosphate beta-glucosyltransferase: chromatin immunoprecipitation-chip, cellular response to heat
- USV1 (YPL230W), Usv1p: chromatin immunoprecipitation-chip, cellular response to heat
- YAR1 (YPL239W), Yar1p: chromatin immunoprecipitation-chip, cellular response to heat
- HSP82 (YPL240C), Hsp90 family chaperone HSP82: chromatin immunoprecipitation-chip, cellular response to heat
- YPL247C, uncharacterized protein: chromatin immunoprecipitation-chip, cellular response to heat
- ATG41 (YPL250C), Atg41p: chromatin immunoprecipitation-chip, cellular response to heat
- FUM1 (YPL262W), fumarase FUM1: chromatin immunoprecipitation-chip, cellular response to heat
- YPR015C, uncharacterized protein: chromatin immunoprecipitation-chip, cellular response to heat
- CCL1 (YPR025C), TFIIH complex kinase subunit CCL1: chromatin immunoprecipitation-chip, cellular response to heat
- ATH1 (YPR026W), alpha,alpha-trehalase ATH1: chromatin immunoprecipitation-chip, cellular response to heat
- CSR2 (YPR030W), Csr2p: chromatin immunoprecipitation-chip, cellular response to heat
- SPO24 (YPR036W-A), Spo24p: chromatin immunoprecipitation-chip, cellular response to heat
- TIP41 (YPR040W), Tip41p: chromatin immunoprecipitation-chip, cellular response to heat
- JID1 (YPR061C), Jid1p: chromatin immunoprecipitation-chip, cellular response to heat
- FCY1 (YPR062W), cytosine deaminase: chromatin immunoprecipitation-chip, cellular response to heat
- ISA2 (YPR067W), Isa2p: chromatin immunoprecipitation-chip, cellular response to heat
- NVJ2 (YPR091C), Nvj2p: chromatin immunoprecipitation-chip, cellular response to heat
- TMH18 (YPR098C), Tmh18p: chromatin immunoprecipitation-chip, cellular response to heat
- RGC1 (YPR115W), Rgc1p: chromatin immunoprecipitation-chip, cellular response to heat
- NCE102 (YPR149W), Nce102p: chromatin immunoprecipitation-chip, cellular response to heat
- SUE1 (YPR151C), Sue1p: chromatin immunoprecipitation-chip, cellular response to heat
- PIN3 (YPR154W), Pin3p: chromatin immunoprecipitation-chip, cellular response to heat
- CUR1 (YPR158W), Cur1p: chromatin immunoprecipitation-chip, cellular response to heat
- YPR159C-A, uncharacterized protein: chromatin immunoprecipitation-chip, cellular response to heat
- GPH1 (YPR160W), glycogen phosphorylase: chromatin immunoprecipitation-chip, cellular response to heat
- GDB1 (YPR184W), bifunctional 4-alpha-glucanotransferase/amylo-alpha-1,6-glucosidase: chromatin immunoprecipitation-chip, cellular response to heat

Regulator gene: YPR086W, transcription factor SUA7
